One subsystem of OptFlux repository model iCyc792, a genome-scale metabolic model of an organism that the file does not name: 1 reaction and 1 gene.
The model file names no subsystems; reactions are grouped by the subsystem or pathway that their identifiers have in BiGG, VMH, KEGG or MetaCyc, so a group may be only a fragment of its pathway.

reaction | equation | compartment | EC | gene rule | PMID
Superoxide:superoxide oxidoreductase | 2 H+ + 2 O2- → O2 + H2O2 | cytosol | 1.15.1.1 | PCC7424_4520 | -

Subsystem: superoxide radicals degradation